YLL032C (SGD:S000003955)
GO-CAM causal activity model. Organism: Saccharomyces cerevisiae S288C.

Annotated activities:
- YLL032C has mRNA binding [high throughput direct assay: PMID 23222640]
- YLL032C has no recorded biological process [no data found: GO_REF:0000015]
Other statements:
- YLL032C (located in cytoplasm) [direct assay: PMID 23222640]